Pathway figure: Summary of Beta-lactamases and their predicted genetic and molecular properties in Bpc and Bcc bacteria
Paper: Burkholderia ubonensis Meropenem Resistance: Insights into Distinct Properties of Class A β-Lactamases in Burkholderia cepacia Complex and Burkholderia pseudomallei Complex Bacteria. Nawarat Somprasong, et al. mBio. 2020 Mar-Apr;11(2):e00592-20. PMC7157819, F6

Caption: Summary of β-lactamases and their predicted genetic and molecular properties in Bpc and Bcc bacteria. Burkholderia species produce at least three active β-lactamases, two class A enzymes (PenA and PenB), and one class C enzyme (AmpC). PenA and PenB are lipoproteins that are (i) synthesized as pre-pro (pp)-proteins, (ii) exported across the inner membrane (IM) to the periplasm (PP) by the twin arginine transport (TAT) system, (iii) lipidated and processed by signal peptidase II, and (iv) likely sorted to the OM by the localization of lipoproteins (LOL) system. AmpC is synthesized as a pre (p)-protein, which, after export via the general secretion pathway (Sec), is processed by signal peptidase I and which then resides in the periplasm as a soluble protein. Bpc bacteria possess only PenA. Bcc bacteria possess both PenA* and PenB. Although all Bcc PenA* proteins analyzed possess the TAT secretion and lipidation export and membrane localization signals, the proteins are not functional β-lactamases because they lack two of the four Ambler motifs, including the active-site serine. In Bcc bacteria, the active class A serine β-lactamase is PenB. Some β-lactams are also cleaved by AmpC, which is present in all Bcc bacteria. It is present in a few Bpc bacteria but is absent from its major representatives, including B. pseudomallei, B. mallei, and B. thailandensis. Unlike PenB and AmpC, which are induced in Bcc bacteria after challenge with some β-lactams, PenA* and PenA expression is not inducible in Bcc and Bpc bacteria, respectively. In B. pseudomallei, it has been shown that penA is transcribed at low levels from the promoter of the upstream nlpD1 gene and that the ensuing transcript levels are sufficient for resistance to penicillin antibiotics. Extended-spectrum β-lactam resistance, e.g., CAZr, requires PenA overexpression or amino acid changes as the result of acquired regulatory and structural mutations. The PenA secretion pathway and membrane (likely OM) localization have been experimentally confirmed in B. pseudomallei and predicted with the SignalP (version 5.0) server (http://www.cbs.dtu.dk/services/SignalP/) and the TatP (version 1.0) server (http://www.cbs.dtu.dk/services/TatP/) for all proteins in Bcc bacteria.
